Alpha-ribazole biosynthesis in Salmonella enteritidis PT4 (strain P125109)

Class: Nucleoside biosynthesis

Sub-pathway: alpha-ribazole from 5,6-dimethylbenzimidazole
Step 1 of 2: Nicotinate-nucleotide--dimethylbenzimidazole phosphoribosyltransferase, gene cobT (SEN2014), UniProt B5QYX3, EC 2.4.2.21
  5,6-dimethylbenzimidazole + nicotinate beta-D-ribonucleotide = alpha-ribazole 5'-phosphate + nicotinate + H(+) [RHEA:11196]
  Evidence for the pathway: by sequence model
